Acetyl-CoA biosynthesis in Escherichia coli O6:H1 (strain CFT073 / ATCC 700928 / UPEC)

Class: Metabolic intermediate biosynthesis

Sub-pathway: acetyl-CoA from acetate
Step 1 of 2: Acetate kinase, gene ackA (c2838), UniProt P0A6A4, EC 2.7.2.1
  acetate + ATP = acetyl phosphate + ADP [RHEA:11352]
  Cofactors: Mg(2+), Mn(2+)
  Location: Cytoplasm
  Function: Catalyzes the formation of acetyl phosphate from acetate and ATP. Can also catalyze the reverse reaction.
  Evidence for the pathway: by sequence model
